Glycolysis in Haloferax volcanii (strain ATCC 29605 / DSM 3757 / JCM 8879 / NBRC 14742 / NCIMB 2012 / VKM B-1768 / DS2) (Halobacterium volcanii)

Class: Carbohydrate degradation

Sub-pathway: D-glyceraldehyde 3-phosphate and glycerone phosphate from D-glucose
Step 4 of 4: Fructose-bisphosphate aldolase class 2, gene fba (HVO_1494), UniProt D4GYE0, EC 4.1.2.13
  beta-D-fructose 1,6-bisphosphate = D-glyceraldehyde 3-phosphate + dihydroxyacetone phosphate [RHEA:14729] PMID:22493022
  Cofactors: Zn(2+)
  Regulation: EDTA is an inhibitor of catalytic activity.
  Function: Catalyzes the aldol condensation of dihydroxyacetone phosphate (DHAP or glycerone-phosphate) with glyceraldehyde 3-phosphate (G3P) to form fructose 1,6-bisphosphate (FBP) in gluconeogenesis and the reverse reaction in glycolysis. Is required for the utilization of fructose as a sole carbon and energy source. Plays a role in gluconeogenesis during growth on acetate, D-xylose, and casamino acids.
